MNXR176646: UDP-N,N'-diacetylbacillosamine:undecaprenyl-phosphate N,N'-diacetylbacillosamine-1-phosphate transferase

Reaction: UMP + N,N'-diacetyl-alpha-D-bacillosaminyl-tri-trans,hepta-cis-undecaprenyl diphosphate = di-trans,octa-cis-undecaprenyl phosphate + UDP-N,N'-diacetylbacillosamine
Mass and charge balanced.
Compounds:
- UMP (MNXM1104823; chebi:57865), C9H11N2O9P, charge -2, SMILES O=C1C=CN([C@@H]2O[C@H](COP(=O)([O-])[O-])[C@@H](O)[C@H]2O)C(=O)N1
- N,N'-diacetyl-alpha-D-bacillosaminyl-tri-trans,hepta-cis-undecaprenyl diphosphate (MNXM1372583; chebi:68672), C65H106N2O11P2, charge -2, SMILES CC(=O)N[C@H]1[C@@H](OP(=O)([O-])OP(=O)([O-])OC/C=C(/C)CC/C=C(/C)CC/C=C(/C)CC/C=C(/C)CC/C=C(/C)CC/C=C(/C)CC/C=C(/C)CC/C=C(\C)CC/C=C(\C)CC/C=C(\C)CCC=C(C)C)O[C@H](C)[C@@H](NC(C)=O)[C@@H]1O
- di-trans,octa-cis-undecaprenyl phosphate (MNXM1372532; chebi:60392), C55H89O4P, charge -2, SMILES CC(C)=CCC/C(C)=C/CC/C(C)=C/CC/C(C)=C\CC/C(C)=C\CC/C(C)=C\CC/C(C)=C\CC/C(C)=C\CC/C(C)=C\CC/C(C)=C\CC/C(C)=C\COP(=O)([O-])[O-]
- UDP-N,N'-diacetylbacillosamine (MNXM97026; chebi:67134), C19H28N4O16P2, charge -2, SMILES CC(=O)N[C@H]1[C@@H](OP(=O)([O-])OP(=O)([O-])OC[C@H]2O[C@@H](N3C=CC(=O)NC3=O)[C@H](O)[C@@H]2O)O[C@H](C)[C@@H](NC(C)=O)[C@@H]1O
EC numbers: 2.7.8.-

The same reaction in each source database:
- ModelSEED rxn23517 (UDP-N,N'-diacetylbacillosamine:undecaprenyl-phosphate N,N'-diacetylbacillosamine-1-phosphate transferase; RXN-13269.c): di-trans,poly-cis-Undecaprenyl phosphate + UDP-2,4-diacetamido-2,4,6-trideoxy-alpha-D-glucopyranose = UMP + N,N'-diacetylbacillosaminyl-alpha1-diphospho-di-trans,octa-cis-undecaprenol
- ModelSEED rxn23518 (UDP-N,N'-diacetylbacillosamine:undecaprenyl-phosphate N,N'-diacetylbacillosamine-1-phosphate transferase; RXN-13269.p): di-trans,poly-cis-Undecaprenyl phosphate + UDP-2,4-diacetamido-2,4,6-trideoxy-alpha-D-glucopyranose = UMP + N,N'-diacetylbacillosaminyl-alpha1-diphospho-di-trans,octa-cis-undecaprenol
